Phospholipid metabolism in Dictyoglomus thermophilum (strain ATCC 35947 / DSM 3960 / H-6-12)

Class: Lipid metabolism

Member: Phosphate acyltransferase, gene plsX (DICTH_1343), UniProt B5YF54, EC 2.3.1.274
  a fatty acyl-[ACP] + phosphate = an acyl phosphate + holo-[ACP] [RHEA:42292]
  Location: Cytoplasm
  Function: Catalyzes the reversible formation of acyl-phosphate (acyl-PO(4)) from acyl-[acyl-carrier-protein] (acyl-ACP). This enzyme utilizes acyl-ACP as fatty acyl donor, but not acyl-CoA.
  Evidence for the pathway: by sequence model
